Chorismate biosynthesis in Burkholderia mallei (strain SAVP1)

Class: Metabolic intermediate biosynthesis

Sub-pathway: chorismate from D-erythrose 4-phosphate and phosphoenolpyruvate
Step 2 of 7: 3-dehydroquinate synthase, gene aroB (BMASAVP1_A3207), UniProt A1V8D7, EC 4.2.3.4
  7-phospho-2-dehydro-3-deoxy-D-arabino-heptonate = 3-dehydroquinate + phosphate [RHEA:21968]
  Cofactors: Co(2+), Zn(2+), NAD(+)
  Location: Cytoplasm
  Function: Catalyzes the conversion of 3-deoxy-D-arabino-heptulosonate 7-phosphate (DAHP) to dehydroquinate (DHQ).
  Evidence for the pathway: by sequence model
Step 7 of 7: Chorismate synthase, gene aroC (BMASAVP1_A1481), UniProt A1V3K9, EC 4.2.3.5
  5-O-(1-carboxyvinyl)-3-phosphoshikimate = chorismate + phosphate [RHEA:21020]
  Cofactors: FMNH2
  Function: Catalyzes the anti-1,4-elimination of the C-3 phosphate and the C-6 proR hydrogen from 5-enolpyruvylshikimate-3-phosphate (EPSP) to yield chorismate, which is the branch point compound that serves as the starting substrate for the three terminal pathways of aromatic amino acid biosynthesis. This reaction introduces a second double bond into the aromatic ring system.
  Evidence for the pathway: by sequence model
